9 reactions in ModelSEED biochemistry, ordered through shared intermediates.

1. ATP + H+ + Cbl => Calomide + Triphosphate
  ATP:cob(I)alamin Co-beta-adenosyltransferase, rxn01084; EC 2.5.1.17
2. NADP + 2 S-Adenosyl-homocysteine + H+ + 2 METHIONINE-SYNTHASE-METHYLCOBALAMIN <=> NADPH + 2 S-Adenosyl-L-methionine + 2 Methionine-synthase-cob-II-alamins
  methionine synthase cob(II)alamin reductase (methylating), rxn17411; EC 1.16.1.8
3. NADP + 2 HCN + 2 CPD-20917 <=> NADPH + 2 H+ + 2 Dicopac + 2 RH
  unnamed reaction, rxn44045; EC 1.16.1.6
4. RH + CPD-20917 <=> CPD-20918
  unnamed reaction, rxn44082
5. Protein-Histidines + CPD-20918 <=> H+ + 2 RH + Methionine-synthase-cob-II-alamins
  unnamed reaction, rxn41469
6. Reduced-Flavoproteins + 2 CPD-20904 <=> 3 H+ + Oxidized-Flavoproteins + 2 CPD-20905
  unnamed reaction, rxn40736
7. ATP + H+ + CPD-20905 <=> Triphosphate + B12-Corrinoid-Adenosyltranferase
  unnamed reaction, rxn48055
8. 3 H+ + Protein-Histidines + B12-Corrinoid-Adenosyltranferase <=> RH + B12-Methylmalonyl-CoA-Mutase
  unnamed reaction, rxn42654
9. CPD-20918 <=> RH + CPD-20904
  unnamed reaction, rxn42319

These steps belong to the MetaCyc pathway cobalamin salvage (eukaryotic).
Classes: Cobinamide Salvage; Cobamide Biosynthesis; Vitamin Biosynthesis; Cofactor, Prosthetic Group, Electron Carrier, and Vitamin Biosynthesis